Selenocysteinyl-tRNA(Sec) biosynthesis in Lysinibacillus sphaericus (strain C3-41)

Class: Aminoacyl-tRNA biosynthesis

Sub-pathway: L-seryl-tRNA(Sec) from L-serine and tRNA(Sec)
Step 1 of 1: Serine--tRNA ligase, gene serS (Bsph_0023), UniProt B1HS47, EC 6.1.1.11
  tRNA(Ser) + L-serine + ATP = L-seryl-tRNA(Ser) + AMP + diphosphate + H(+) [RHEA:12292]
  tRNA(Sec) + L-serine + ATP = L-seryl-tRNA(Sec) + AMP + diphosphate + H(+) [RHEA:42580]
  Location: Cytoplasm
  Evidence for the pathway: by sequence model
